Curated chemical-gene interactions, Comparative Toxicogenomics Database
Organism: organism not stated

Effects on cell and tissue processes:
- the compound results in decreased alditol:NADP+ 1-oxidoreductase activity (PMID 25698248)
- the compound results in decreased alpha-amylase activity (PMID 25698248)
- the compound results in decreased alpha-glucosidase activity (PMID 25698248)
- the compound inhibits the reaction [jinqi jiantang results in decreased lipase activity] (PMID 25698248)

Compound: coptisine (MeSH C034384)
